Organism: Streptococcus mutans UA159
Source: RegPrecise 3
Regulator type: RNA regulatory element
Size: 1 genes in 1 operons
Method: comparative genomics reconstruction; positions are relative to the first gene's start codon

Regulated operons:
Operon serS
  Element: TAAGAACAACGGATA... at -377 (score 68.8)
  serS (SMU.1886): Seryl-tRNA synthetase (EC 6.1.1.11)

Regulon: T-box(Ser) regulon
Biological process: Amino acid metabolism
Effector: Ser-tRNA
Regulator family: RF00230
Regulog: T-box(Ser) - Streptococcaceae
